Mir3096 (MGI:MGI:4834311)
GO-CAM causal activity model. Organism: Mus musculus.

Other statements:
- Mir3096 (part of RISC complex) [direct assay: PMID 23185045]